TCAP
Type: protein
Organism: Homo sapiens
Identifier: O15273
Protein name: Telethonin

Curated causal relations that act on it:
GSK3B (Glycogen synthase kinase-3 beta) destabilizes TCAP by phosphorylation at Ser157 (GALRRSLsRSMSQEA).
  Evidence (PMID 32937135; Homo sapiens): GSK-3beta phosphorylates FBXL21 and TCAP to activate FBXL21-mediated, phosphodegron-dependent TCAP degradation. These results show direct GSK-3beta phosphorylation of TCAP S157 and FBXL21 T33 sites.

FBXL21P (Putative F-box/LRR-repeat protein 21) destabilizes TCAP by ubiquitination.
  Evidence (PMID 32937135; Homo sapiens): FBXL21 is a clock-controlled E3 ligase modulating circadian periodicity via subcellular-specific CRYPTOCHROME degradation. How FBXL21 regulates tissue-specific circadian physiology and what mechanism operates upstream is poorly understood. Here we report the sarcomere component TCAP as a cytoplasmic substrate of FBXL21.

TTN (Titin) acts, with unknown effect, on TCAP by phosphorylation at Ser157 (GALRRSLsRSMSQEA).
  Evidence (PMID 9804419; Mus musculus): These data indicate that the activation of titin kinase in differentiating myocytes and the resulting phosphorylation of telethonin are involved in the reorganization of the cytoskeleton during myofibrillogenesis.